B3GALT5-AS1 (Homo sapiens): relations recorded in Comparative Toxicogenomics Database
Gene-to-gene relations here were derived automatically, often by joining two papers through a shared chemical. They need not mean that one gene acts on the other.

B3GALT5-AS1 has its expression controlled by INS [PMID 28628672]; NOG [PMID 27188386].
B3GALT5-AS1 is affected by 3-isobutyl-1-methyl-7H-xanthine [PMID 28628672]; 4,4'-sulfonyldiphenol [PMID 28628672]; benzo[a]pyrene [PMID 27901495]; carbamazepine [PMID 25979313]; copper(II) sulfate [PMID 19549813]; dexamethasone [PMID 28628672]; dorsomorphin [PMID 27188386]; entinostat [PMID 27188386]; indometacin [PMID 28628672]; propofol [PMID 35238236]; valproic acid [PMID 23179753, 28001369].